# Aadac, arylacetamide deacetylase (Rattus norvegicus)

Lipid-related gene in the LIPID MAPS Proteome Database (LMP012658). Gene ID 57300. UniProt Q9QZH8.

Synonyms: Aada;
Map Location: 2q31
EC Number: 3.1.1.3;
Catalytic Activity: Triacylglycerol + H(2)O = diacylglycerol + a carboxylate.
Function: Displays cellular triglyceride lipase activity in liver, increases the levels of intracellular fatty acids derived from the hydrolysis of newly formed triglyceride stores and plays a role in very low-density lipoprotein assembly (By similarity). Displays serine esterase activity in liver. Deacetylates a variety of arylacetamide substrates, including xenobiotic compounds and procarcinogens, converting them to the primary arylamide compounds and increasing their toxicity. {ECO:0000250, ECO:0000269 PubMed:22207054}.
Similarity: Belongs to the 'GDXG' lipolytic enzyme family
Subcellular Location: Endoplasmic reticulum membrane {ECO:0000250}; Single-pass type II membrane protein . Microsome membrane ; Single-pass type II membrane protein .
Tissue Specificity: Highest levels in liver with lower levels in jejunum, kidney and testis
GO function: deacetylase activity (ISS); triglyceride lipase activity (IEA)
GO process: lipid metabolic process (NAS)
GO component: endoplasmic reticulum membrane (ISS); integral component of membrane (IEA)
Domains: Alpha/Beta hydrolase fold; Alpha/beta hydrolase fold-3; Arylacetamide deacetylase; Lipase, GDXG, active site